Or4f17 (MGI:MGI:3031127)
Organism: Mus musculus
Type: Gene Ontology causal activity model

Annotated activities:
- Or4f17 acts causally upstream of or within sensory perception of smell [sequence alignment: PMID 14611657]
- Or4f17 acts causally upstream of or within G protein-coupled receptor signaling pathway [sequence alignment: PMID 14611657]
- Or4f17 has olfactory receptor activity [sequence alignment: PMID 14611657]
Other statements:
- Or4f17 (located in membrane) [sequence alignment: PMID 14611657]